EC 2.7.1.167, D-glycero-beta-D-manno-heptose-7-phosphate kinase (SABIO-RK enzyme)
Other names: ATP:D-glycero-beta-D-manno-heptose 7-phosphate 1-phosphotransferase; heptose 7-phosphate kinase; D-beta-D-heptose 7-phosphotransferase; D-beta-D-heptose-7-phosphate kinase; HldE1 heptokinase; glycero-manno-heptose 7-phosphate kinase; D-beta-D-heptose 7-phosphate kinase/D-beta-D-heptose 1-phosphate adenylyltransferase; hldE (gene name); rfaE (gene name)
Class: Transferases > Transferring phosphorous-containing groups > Phosphotransferases with an alcohol group as acceptor

Reactions measured:
- ATP + WcbL <-> Enzyme-ligand complex
- D-Glycero-D-manno-heptose 7-phosphate + WcbL <-> Enzyme-ligand complex
- ATP + D-Glycero-D-manno-heptose 7-phosphate <-> ADP + D-Glycero-D-manno-heptose 1,7-bisphosphate